Compound: Aliphatic nitrile
KEGG compound C16072

[Properties]
* Formula: CNR

[Comment]
* Generic compound in reaction hierarchy

[Cross-references]
* PubChem: 47205382
* ChEBI: 80291
